Enalapril
Sus scrofa, Comparative Toxicogenomics Database, MeSH D004656

Enalapril affects the activity of protein:
- AGT (PMID 21127344)
